EC 7.2.2.13: Na+/K+-exchanging ATPase (BRENDA) (part 4 of 12)
Reaction: ATP + H2O + Na+[side 1] + K+[side 2] = ADP + phosphate + Na+[side 2] + K+[side 1]

Inhibitors (-):
- ETB receptor inhibits Na+-K+ ATPase activity by facilitating extracellular Ca2+ entry and Ca2+ release from endoplasmic reticulum; Homo sapiens, Rattus norvegicus [Liu 2009]
- cardiac glycosides are efficient inhibitors of the Na+,K+-ATPase; Squalus acanthias [Ogawa 2009]
- decrease in extracellular pH inhibits Na+-K+ pump activity; Rattus norvegicus [Kim Moon 2005]
- enzyme activity is inhibited by excess ATP; Macrobrachium rosenbergii [Franca 2013]
- inhibitory potencies of cardenolide glycosides, isolated from the roots of Pergularia tomentosa, on Na+,K+-ATPase activity; Homo sapiens [Piacente 2009]
- molecular docking and modelling, and inhibitory potencies of steroid-like compounds from Chinese medicinal products, used for promoting the blood circulation, with Na+,K+-ATPase, overview; Sus scrofa [Chen 2010]
- not inhibitory: NH4+. At elevated concentrations of NH4+, enzyme is fully active and K+ cannot displace NH4+ from its exclusive binding sites; Callinectes ornatus [Garcon 2007]
- odoroside A and ouabain potently reduce NF-kappaB-inducible de novo protein synthesis, largely due to its ability to block Na+-dependent transport of amino acids across the plasma membrane, but not to interfering with the translation machinery; Homo sapiens [Takada 2009]
- physical training is effective against Na+,K+-ATPase enzyme activity inhibition, while fluid percussion injury induces a decrease in Na+,K+-ATPase activity in the ipsilateral cerebral cortex of sedentary animals; Rattus norvegicus [Lima 2009]
- spermine has a negligible effect (less than 10%) on enzyme activity; Macrobrachium amazonicum [Lucena 2017]
- (12beta,20R)-12-hydroxy-20,25-epoxydammarane-3,6-dione; Sus scrofa [Wu 2018]
- (1R,2R,3aS,5aS,6aR,7aS,9R,11R,11aS,12aR,13aR,15aR)-2,3a,11,11a-tetrahydroxy-9,15a-dimethyl-1-(5-oxo-2,5-dihydrofuran-3-yl)icosahydro-7aH,13aH-cyclopenta[7,8]phenanthro[2,3-b]pyrano[3,2-e][1,4]dioxine-13a-carbaldehyde; Homo sapiens [Piacente 2009]
- (1R,2R,3aS,5aS,6aR,7aS,9S,11R,11aS,12aR,13aR,15aR)-3a,11,11a-trihydroxy-9-(hydroxymethyl)-15a-methyl-1-(5-oxo-2,5-dihydrofuran-3-yl)-2-(2-oxopropanoyl)icosahydro-7aH,13aH-cyclopenta[7,8]phenanthro[2,3-b]pyrano[3,2-e][1,4]dioxine-13a-carbaldehyde; Homo sapiens [Piacente 2009]
- (1R,3aS,5aS,6aR,7aS,9R,11R,11aS,12aR,13aR,15aR)-13a-formyl-3a,11a-dihydroxy-9,15a-dimethyl-1-(5-oxo-2,5-dihydrofuran-3-yl)icosahydro-1H,7aH-cyclopenta[7,8]phenanthro[2,3-b]pyrano[3,2-e][1,4]dioxin-11-yl beta-D-glucopyranoside; Homo sapiens [Piacente 2009]
- (1R,3aS,5aS,6aR,7aS,9R,11R,11aS,12aR,13aR,15aR)-3a,11,11a-trihydroxy-9,15a-dimethyl-1-(5-oxo-2,5-dihydrofuran-3-yl)icosahydro-7aH,13aH-cyclopenta[7,8]phenanthro[2,3-b]pyrano[3,2-e][1,4]dioxine-13a-carbaldehyde; Homo sapiens [Piacente 2009]
- (1R,3aS,5aS,6aR,7aS,9S,11R,11aS,12aR,13aR,15aR)-3a,11,11a-trihydroxy-9-(hydroxymethyl)-15a-methyl-1-(5-oxo-2,5-dihydrofuran-3-yl)icosahydro-7aH,13aH-cyclopenta[7,8]phenanthro[2,3-b]pyrano[3,2-e][1,4]dioxine-13a-carbaldehyde; Homo sapiens [Piacente 2009]
- (1S,3aR,3bR,12aR,14R)-10-fluoro-14-hydroxy-3a,3b,6,6,12a-pentamethyl-1-[(2R)-2,6,6-trimethyloxan-2-yl]-2,3,3a,3b,4,5a,6,7,12,12a,12b,13,14,14a-tetradecahydrocyclopenta[5,6]naphtho[2,1-b]carbazol-5(1H)-one; Sus scrofa [Wu 2018]
- (1S,3aR,3bR,12aR,14R)-14-hydroxy-3a,3b,6,6,12a-pentamethyl-1-[(2R)-2,6,6-trimethyloxan-2-yl]-2,3,3a,3b,4,5a,6,7,12,12a,12b,13,14,14a-tetradecahydrocyclopenta[5,6]naphtho[2,1-b]carbazol-5(1H)-one; Sus scrofa [Wu 2018]
- (1S,3aR,3bR,12aR,14R)-14-hydroxy-3a,3b,6,6,12a-pentamethyl-10-(trifluoromethoxy)-1-[(2R)-2,6,6-trimethyloxan-2-yl]-2,3,3a,3b,4,5a,6,7,12,12a,12b,13,14,14a-tetradecahydrocyclopenta[5,6]naphtho[2,1-b]carbazol-5(1H)-one; Sus scrofa [Wu 2018]
- (20R)-20,25-epoxydammarane-3,6,12-trione; Sus scrofa [Wu 2018]
- (3beta,12beta,20R)-12-hydroxy-3-[(5-oxo-4,5-dihydro-1,2,4-oxadiazol-3-yl)oxy]-20,25-epoxydammaran-6-one; Sus scrofa [Wu 2018]
- (3beta,12beta,20R)-12-hydroxy-3-[4-(trifluoromethoxy)phenoxy]-20,25-epoxydammaran-6-one; Sus scrofa [Wu 2018]
- (3beta,12beta,20R)-12-hydroxy-3-phenoxy-20,25-epoxydammaran-6-one; Sus scrofa [Wu 2018]
- (3beta,12beta,20R)-3-(ethenyloxy)-12-hydroxy-20,25-epoxydammaran-6-one; Sus scrofa [Wu 2018]
- (3beta,12beta,20R)-3-ethoxy-12-hydroxy-20,25-epoxydammaran-6-one; Sus scrofa [Wu 2018]
- (3E,5beta,15beta,16beta)-16-(acetyloxy)-3-(hydroxyimino)-8-methyl-14,15-epoxybufa-20,22-dienolide; Sus scrofa [Liang 2017]
- (3E,5beta,15beta,16beta)-16-(acetyloxy)-3-(methoxyimino)-8-methyl-14,15-epoxybufa-20,22-dienolide; Sus scrofa [Liang 2017]
- (3E,5beta,15beta,16beta)-16-(acetyloxy)-3-[(2-aminoethoxy)imino]-8-methyl-14,15-epoxybufa-20,22-dienolide (most potent inhibitor); Sus scrofa [Liang 2017]
- (5aR,7R,8S,10aR,10bR)-7-hydroxy-1,1,5a,10a,10b-pentamethyl-8-[(2R)-2,6,6-trimethyloxan-2-yl]hexadecahydrocyclopenta[5,6]naphtho[2,1-c]azepine-3,12-dione; Sus scrofa [Wu 2018]
- (5aR,8S,10aR,10bR,12R)-12-hydroxy-1,1,5a,10a,10b-pentamethyl-8-[(2R)-2,6,6-trimethyloxan-2-yl]tetradecahydro-1H-cyclopenta[5,6]naphtho[2,1-c]oxepine-3,7-dione; Sus scrofa [Wu 2018]
- (5aR,8S,10aR,10bR,12S)-12-hydroxy-1,1,5a,10a,10b-pentamethyl-8-[(2R)-2,6,6-trimethyloxan-2-yl]tetradecahydro-1H-cyclopenta[5,6]naphtho[2,1-c]oxepine-3,7-dione; Sus scrofa [Wu 2018]
- (6alpha,12beta,20R)-12-hydroxy-6-[(prop-2-en-1-yl)oxy]-20,25-epoxydammaran-3-one; Sus scrofa [Wu 2018]
- (6alpha,12beta,20R)-6,12-bis(benzyloxy)-20,25-epoxydammaran-3-one; Sus scrofa [Wu 2018]
- (6alpha,12beta,20R)-6,12-bis[(prop-2-en-1-yl)oxy]-20,25-epoxydammaran-3-one; Sus scrofa [Wu 2018]
- (6alpha,12beta,20R)-6-(benzyloxy)-12-hydroxy-20,25-epoxydammaran-3-one; Sus scrofa [Wu 2018]
- (6alpha,20R)-6-hydroxy-20,25-epoxydammarane-3,12-dione; Sus scrofa [Wu 2018]
- 1,8,9-trihydroxy-3-methoxy-6H-[1]benzofuro[3,2-c]chromen-6-one (i.e. wedelolactone, inhibitor of kidney Na+K+-ATPase and ligand for the central benzodiazepine receptor); Rattus norvegicus [Pocas 2006]
- 1-chloro-2,4-dinitrobenzene (inhibition of the transport activity of the Na-K pump); Rattus norvegicus [Petrushanko 2006]
- 12,20-dihydroxydammar-24-en-3-yl 2-O-D-glucopyranosyl-D-glucopyranoside; Sus scrofa [Chen 2009]
- 12,20-dihydroxydammar-24-en-3-yl D-glucopyranoside; Sus scrofa [Chen 2009]
- 19-hydroxy-2''-oxovoruscharin (i.e. UNBS1450, a trans-trans-cis cardiotonic steroid); Homo sapiens [Piacente 2009]
- 1H-[1,2,4]oxadiazole[4,3-a]quinoxalin-1-one (ODQ, inhibition of SNP-induced pump stimulation); Oryctolagus cuniculus [William 2005]
- 2,3-dihydroxy-6H-[1,3]dioxolo[5,6][1]benzofuro[3,2-c]chromen-6-one (inhibitor of kidney Na+K+-ATPase and ligand for the central benzodiazepine receptor); Rattus norvegicus [Pocas 2006]
- 2,8,9-trihydroxy-3-methoxy-6H-[1]benzofuro[3,2-c]chromen-6-one (inhibitor of kidney Na+K+-ATPase and ligand for the central benzodiazepine receptor); Rattus norvegicus [Pocas 2006]
- 2,9-dihydroxy-3,8-dimethoxy-6H-[1]benzofuro[3,2-c]chromen-6-one (inhibitor of kidney Na+K+-ATPase and ligand for the central benzodiazepine receptor); Rattus norvegicus [Pocas 2006]
- 2-aminoethyl-methanethiosulfonate (inhibition of mutants F323C, P333C, E334C, G335C, I322C, G326C and A330C); Rhinella marina [Horisberger 2004]
- 3,8,9-trihydroxy-2-methoxy-6H-[1]benzofuro[3,2-c]chromen-6-one (inhibitor of kidney Na+K+-ATPase and ligand for the central benzodiazepine receptor); Rattus norvegicus [Pocas 2006]
- 3-[(2-O-D-glucopyranosyl-D-glucopyranosyl)oxy]-12-hydroxydammar-24-en-20-yl D-glucopyranoside; Sus scrofa [Chen 2009]
- 3-[(3S,3aS,4R,5aR,6S,9aR,9bS)-4-hydroxy-6,9a,9b-trimethyl-8-oxo-3-[(2R)-2,6,6-trimethyloxan-2-yl]dodecahydro-1H-cyclopenta[a]naphthalen-6-yl]propanoic acid; Sus scrofa [Wu 2018]
- 3-oxo-panaxatriol; Sus scrofa [Wu 2018]
- 4,7-diacetoxy-14-hydroxydolast-1(15),8-diene; Cavia porcellus [Garcia 2009]
- 4-[(1R,3aS,5aS,6aR,7aS,9R,11R,11aS,12aR,13aR,15R,15aS)-3a,11,11a,15-tetrahydroxy-13a-(hydroxymethyl)-9,15a-dimethylicosahydro-1H,7aH-cyclopenta[7,8]phenanthro[2,3-b]pyrano[3,2-e][1,4]dioxin-1-yl]furan-2(5H)-one; Homo sapiens [Piacente 2009]
- 4-[(1R,3aS,5aS,6aR,7aS,9S,11R,11aS,12aR,13aR,15aR)-3a,11,11a-trihydroxy-9,13a-bis(hydroxymethyl)-15a-methylicosahydro-1H,7aH-cyclopenta[7,8]phenanthro[2,3-b]pyrano[3,2-e][1,4]dioxin-1-yl]furan-2(5H)-one; Homo sapiens [Piacente 2009]
- 4-[(1R,3aS,5aS,6aR,7aS,9S,11R,11aS,12aR,13aR,15R,15aS)-3a,11,11a,15-tetrahydroxy-9,13a-bis(hydroxymethyl)-15a-methylicosahydro-1H,7aH-cyclopenta[7,8]phenanthro[2,3-b]pyrano[3,2-e][1,4]dioxin-1-yl]furan-2(5H)-one; Homo sapiens [Piacente 2009]
- 4-acetoxy-9,14-dihydroxydolast-1(15),7-diene; Cavia porcellus [Garcia 2009]
- 5-hydroxydecanoate (presence of 5 mM ATP, inhibitory above 1 mM. Presence of 0.05 mM ATP, inhibitory above 0.25 mM. No effect on ouabain-sensitiviy of the enzyme); Sus scrofa [Liu 2007]
- 6-oxo-panaxatriol; Sus scrofa [Wu 2018]
- 8-methoxycoumestrol (inhibits the isozyme alpha1beta1 Na,K-ATPase, mechanism, overview); Homo sapiens [Potter 2009]
- [Au(2,2'-bipyridine)Cl2]+; Sus scrofa [Petrovic 2013]
- [Au(dimethylsulfoxide)2Cl2]+; Sus scrofa [Petrovic 2013]
- [PdCl(dien)]+ (noncompetitive, affinity for binding in decreasing order: [PdCl4]2-, [PdCl(dien)]+, [PdCl(Me4dien)]+. Addition of L-cysteine or glutathoione before exposure to Pd(II) complexes prevents inhibition); Sus scrofa [Krinulovic 2006]
- [PdCl(Me4dien)]+ (noncompetitive, affinity for binding in decreasing order: [PdCl4]2-, [PdCl(dien)]+, [PdCl(Me4dien)]+. Addition of L-cysteine or glutathoione before exposure to Pd(II) complexes prevents inhibition); Sus scrofa [Krinulovic 2006]
- [PdCl4]2- (noncompetitive, affinity for binding in decreasing order: [PdCl4]2-, [PdCl(dien)]+, [PdCl(Me4dien)]+. Addition of L-cysteine or glutathoione before exposure to Pd(II) complexes prevents inhibition); Sus scrofa [Krinulovic 2006]
- A-769662 (inhibits the Na+-K+-ATPase transport activity and cell surface abundance in L6 cells, which is independent of AMP kinase activation, overview); Rattus norvegicus [Benziane 2009]
- alpha2-adrenergic agonists (negative modulator); Mammalia [Vinciguerra 2005]
- astragaloside III (from dried roots of Astragalus membraneceus or var. mongholicus); Sus scrofa [Chen 2010]
- ATP (competitive inhibitor of K+-phosphatase activity); Macrobrachium olfersii [Furriel 2001]
- AuCl4-; Sus scrofa [Petrovic 2013]
- Aurovertin; Macrobrachium amazonicum [Fabri 2019]
- bafilomycin; Macrobrachium amazonicum [Fabri 2019]
- BAY-K8644 (a calcium channel agonist, the effect is blocked by a phosphatidylinositol-3 kinase inhibitor wortmannin); Homo sapiens, Rattus norvegicus [Liu 2009]
- benzyltriethylammonium chloride (inhibition of pump current is dependent on membrane potential); Rattus norvegicus [Peluffo 2004b]
- beta-acetyldigoxin; Homo sapiens [Potter 2009]
- bradykinin (negative modulator); Mammalia [Vinciguerra 2005]
- bufalin; Sus scrofa [Laursen 2015]
- bufalin (from dried venom of Bufo gargarizans or Bufo bufo melanostictus); Sus scrofa [Chen 2010]
- bufalin (inhibition of the enzyme, enhancement of the acidification of the late endosome, alteration in membrane traffic); Homo sapiens [Feldmann 2007]
- Ca2+ (CaCl2 up to 300 microM does not affect Na+/K+-ATPase activity, but CaCl2 above 1 mM inhibits the activity); Bombyx mori [Homareda 2010]
- Ca2+ (enzyme from anterior intestine is 5-fold more sensitive than enzymes from pyloric caeca and posterior intestine); Sparus aurata [Almansa 2001]
- chlorpromazine; Mammalia [Schuurman 1981]
- cholic acid (from dried bile of Ursus arctos or Selenarctos thibetanus); Sus scrofa [Chen 2010]
- cinobufagin; Sus scrofa [Liang 2017]
- cinobufotalin (27.5% inhibition at 0.01 mM); Rattus norvegicus [Berret 2013]
- dammar-24-ene-3,12,20-triol; Sus scrofa [Chen 2009]
- dammar-24-ene-3,6,12,20-tetrol; Sus scrofa [Chen 2009]
- dansylcysteinyl-mercuric chloride; Mammalia [Schuurman 1981]
- digitoxigenin; Sus scrofa, Homo sapiens [Tadini-Buoninsegni 2003, Zavareh 2008, Laursen 2015]
- digitoxin; Homo sapiens [Potter 2009]
- digoxin; Homo sapiens, Sus scrofa [Zavareh 2008, Potter 2009, Laursen 2015, Wu 2018]
- dihydroouabain; Homo sapiens [Zavareh 2008]
- diphenyl diselenide (activity is restored by DTT); Rattus norvegicus [Bruening 2009]
- DMSO; Macrobrachium amazonicum [Fabri 2019]
- dopamine (negative modulator); Mammalia [Vinciguerra 2005]
- EGTA; Macrobrachium amazonicum [Fabri 2019]
- endobain E; Rattus norvegicus [Pereyra-Alfonso 2008]
- endothelin (negative modulator); Mammalia [Vinciguerra 2005]
- epicatechin; Sus scrofa [Ochiai 2009]
- epicatechin-3-gallate (solubilization of the Na+,K+-ATPase with a nonionic detergent reduces sensitivity to epigallocatechin-3-gallate); Sus scrofa [Ochiai 2009]
- epigallocatechin; Sus scrofa [Ochiai 2009]
- epigallocatechin-3-gallate (noncompetitive with respect to ATP, reduces the affinity for vanadate, shifts the equilibrium of E1P and E2P toward E1P, and reduces the rate of the E1P to E2P transition); Sus scrofa [Ochiai 2009]
- epinephrine (0.5 mM epinephrine added for 20 min, decreases the activity of the enzyme by around 50%. Treatment with Rp-cAMP, indomethacin, PP2, SB202190, and PD98059 completely abrogate the effect of epinephrine); Homo sapiens [El Moussawi 2018]
- Ethacrynic acid; Mammalia, Macrobrachium olfersii, Macrobrachium amazonicum [Schuurman 1981, Furriel 2001, Fabri 2019]
- ethanol; Macrobrachium amazonicum [Fabri 2019]
- ethanol (inhibits the enzyme in Golgi membranes of cerebellar neurons leading to potentiation of GABAergic transmission at Golgi cell-to-granule cell synapses throughan increase in Golgi cell excitability); Rattus norvegicus [Botta 2010]
- ethylester of glutathione (inhibition of the transport activity of the Na-K pump); Rattus norvegicus [Petrushanko 2006]
- ethylmercurithiosalicylate; Mammalia [Schuurman 1981]
- fenoldopam (induces inhibition of Na+ ?K+-ATPase activity in HK-2 cells. Ouabain protects against the cyclic adenosine monophosphate accumulation and Na+ ?K+-ATPase inhibition induced by the D1 receptor agonist fenoldopam in HK-2 cells. Chronic ouabain treatment decreases the protein and mRNA expression levels of the D1 receptor and increases the basal phosphorylation of the D1 receptor in HK-2 cells); Homo sapiens [Zhang 2010]
- foliandrin; Homo sapiens [Feng 2011]
- genistein (tyrosine kinase inhibitor, block phosphorylation of alpha-subunit of the Na+,K+-ATPase); Mus musculus [Wang Xue 2005]
- ginsenoside Rh2 (from dried roots of Panax ginseng or Panax notoginseng); Sus scrofa [Chen 2010]
- glibenclamide; Cavia porcellus [Lee 2005]
- glyburide (presence of 5 mM ATP, slightly stimulating up to 1 mM, inhibitory above. Presence of 0.05 mM ATP, stimulating at least up to 3 mM); Sus scrofa [Liu 2007]
- glycyrrhizin (from roots of Glycyrrhiza uralensis , Glycyrrhiza inflata, or Glycyrrhiza glabra); Sus scrofa [Chen 2010]
- herbimycin A (tyrosine kinase inhibitor, block phosphorylation of alpha-subunit of the Na+,K+-ATPase); Mus musculus [Wang Xue 2005]
- isovaleric acid (isovaleric acid injection significantly inhibits Na+,K+-ATPase activity by 25% in cerebral cortex of rats 2 or 24 h after administration, while pre-treatment of rats with creatine completely prevents the inhibitory effects of isovaleric acid on Na+,K+-ATPase); Rattus norvegicus [Ribeiro 2009]
- istaroxime; Sus scrofa [Liang 2017]
- jujuboside B (from mature seeds of Ziziphus jujube var. spinosa); Sus scrofa [Chen 2010]
- L-homocysteine (inhibitory effect is reversed by alanine); Rattus norvegicus [Streck 2002]
- L-phenylalanine; Rattus norvegicus [Streck 2002]
- lauric acid (presence of 5 mM ATP, inhibitory above 0.25 mM. Presence of 0.05 mM ATP, stimulating up to 0.3 mM, inhibitory above); Sus scrofa [Liu 2007]
- lavendustin A (tyrosine kinase inhibitor, block phosphorylation of alpha-subunit of the Na+,K+-ATPase); Mus musculus [Wang Xue 2005]
- Lyn kinase (Lyn kinase directly binds to the Na+,K+-ATPase alpha3 subunit for regulation of activity); Mus musculus [Wang Xue 2005]
- m-trifluoromethyl-diphenyl diselenide (i.e. (m-CF3C6H4Se)2, activity is restored by DTT); Rattus norvegicus [Bruening 2009]
- marinobufagenin; Rattus norvegicus [Periyasamy 2005]
- methyl 3-[(3S,3aS,4R,5aR,6R,7R,9aR,9bS)-4-hydroxy-7-(2-hydroxypropan-2-yl)-6,9a,9b-trimethyl-8-oxo-3-[(2R)-2,6,6-trimethyloxan-2-yl]dodecahydro-1H-cyclopenta[a]naphthalen-6-yl]propanoate; Sus scrofa [Wu 2018]
- methyl 3-[(3S,3aS,4R,5aR,6R,7S,9aR,9bS)-4-hydroxy-6,9a,9b-trimethyl-8-oxo-7-(prop-2-en-1-yl)-3-[(2R)-2,6,6-trimethyloxan-2-yl]dodecahydro-1H-cyclopenta[a]naphthalen-6-yl]propanoate; Sus scrofa [Wu 2018]
- methyl 3-[(3S,3aS,4R,5aR,6S,9aR,9bS)-4-hydroxy-6,9a,9b-trimethyl-8-oxo-3-[(2R)-2,6,6-trimethyloxan-2-yl]dodecahydro-1H-cyclopenta[a]naphthalen-6-yl]propanoate; Sus scrofa [Wu 2018]
- methyldigoxin; Homo sapiens [Potter 2009]
- Mg2+ (IC50: 0.0008 mM; IC50: 0.0012 mM; IC50: 0.012 mM); Rattus norvegicus [Segall 2001]
- Mg2+ (considerable inhibition of enzyme activity is seen above 5 mM Mg2+); Clibanarius vittatus [Antunes 2017]
- monosodium glutamate (selenofuranoside therapy is able to prevent the inhibition of the enzyme activity in the hippocampus but not in the brain cortex); Rattus norvegicus [Ramalho 2018]
- MTSET ([2-(trimethylammonium)ethyl]methanethiosulphonate bromide, inhibits mutants G803C, V805C); Rhinella marina [Capendeguy 2005]
- Na+ (25% inhibition at 80 mmol/l); Macrobrachium olfersii [Furriel 2001]
- Na/K ATPase-alpha1-specific siRNA A1; Sus scrofa [Liang 2006]
- Na/K ATPase-alpha1-specific siRNA A1 (0% decreases in expression of human alpha subunit in 293T cells); Homo sapiens [Liang 2006]
- Na/K ATPase-alpha1-specific siRNA A2; Sus scrofa [Liang 2006]
- Na/K ATPase-alpha1-specific siRNA A2 (20% decreases in expression of human alpha subunit in 293T cells); Homo sapiens [Liang 2006]
- Na/K ATPase-alpha1-specific siRNA A3; Sus scrofa [Liang 2006]
- Na/K ATPase-alpha1-specific siRNA A3 (20% decreases in expression of human alpha subunit in 293T cells); Homo sapiens [Liang 2006]
- Na/K ATPase-alpha1-specific siRNA A4; Sus scrofa [Liang 2006]
- Na/K ATPase-alpha1-specific siRNA A4 (40% decreases in expression of human alpha subunit in 293T cells); Homo sapiens [Liang 2006]
- Na2CO3 (inactivation); Rattus norvegicus [Liu 2006]
- O-[(3beta,12beta,20R)-12-hydroxy-6-oxo-20,25-epoxydammaran-3-yl] O-methyl 2-imidothiodicarbonate; Sus scrofa [Wu 2018]
- odoroside A (i.e. 3beta-O-(beta-D-diginosyl)-14-hydroxy-5beta,14beta-card-20(22)-enolide, isolated from the stems and twigs of Nerum oleander, inhibits the enzyme's ATPase activity); Homo sapiens [Takada 2009]
- oleandrin; Homo sapiens [Feng 2011]
- oleandrin (oleandrin treatment results in selective inhibition of human cancer cell growth but not rodent cell proliferation, which corresponds to the relative level of Na,K-ATPase alpha3 subunit protein expression. A correlation is observed between the ratio of alpha3 to alpha1 isoforms and the level of oleandrin uptake during inhibition of cell growth and initiation of cell death, the higher the alpha3 expression relative to alpha1 expression, the more sensitive the cell is to treatment with oleandrin); Homo sapiens, Mus musculus [Yang 2009]
- oleanolic acid; Sus scrofa [Chen 2009]
- oleanolic acid (from whole plant of Prunella vulgaris with dried flowers); Sus scrofa [Chen 2010]
- oleic acid; Cavia porcellus [Garcia 2009]
- oligomycin (inhibits (Na+,K+)-ATPase reaction and Na+-ATPase reaction, has little effect on the K+-phosphatase reaction and can stimulate the ADP/ATP exchange reaction); Mammalia [Robinson 1979]
- oligomycin (not completely inhibits but decreases the rate of turnover of transport and of the hydrolysis reaction. Oligomycin affects the extracellular side of the system, Na+ on the cytoplasmic side of the system is necessary for the effect, oligomycin decreases the rate of transition from the Na+ form to the K+ form of the enzyme, but has no effect on the rate of the reverse reaction); Mammalia [Skou 1988]
- Omeprazole (inhibit mutants G803C, T804C, V805C); Rhinella marina [Capendeguy 2005]
- orthovanadate; Macrobrachium olfersii, Oryctolagus cuniculus, Macrobrachium amazonicum [Furriel 2001, de Lima Santos 2003, Fabri 2019]
- orthovanadate (about 44% inhibition at 3 mM); Xiphopenaeus kroyeri [Leone 2015]
- orthovanadate (increasing orthovanadate concentrations from 0.0001 mM to 1 mM inhibit total ATPase activity by around 75%); Cardisoma guanhumi [Farias 2017]
- orthovanadate (up to 67% inhibition in absence of NH4+); Clibanarius vittatus [Goncalves 2006]
- orthovanadate (up to 75% inhibition at 0.05 mM); Macrobrachium rosenbergii [Franca 2013]
- orthovanadate (up to 87% inhibition); Callinectes ornatus [Garcon 2007]
- ouabagenin; Sus scrofa [Laursen 2015]

References:
[Robinson 1979] Robinson, J.D.; Flashner, M.S. The (Na+ + K+)-activated ATPase. Enzymic and transport properties (1979), Biochim. Biophys. Acta, 549, 145-176.
[Schuurman 1981] Schuurman, F.; Stekhoven, F.; Bonting, S.L. Transport adenosine triphosphatases: properties and functions (1981), Physiol. Rev., 61, 1-76.
[Skou 1988] Skou, J.C. Overview: the Na,K-pump (1988), Methods Enzymol., 156, 1-25.
[Tadini-Buoninsegni 2003] Tadini-Buoninsegni, F.; Nassi, P.; Nediani, C.; Dolfi, A.; Guidelli, R. Investigation of Na(+),K(+)-ATPase on a solid supported membrane: the role of acylphosphatase on the ion transport mechanism (2003), Biochim. Biophys. Acta, 1611, 70-80.
[Furriel 2001] Furriel, R.P.; McNamara, J.C.; Leone, F.A. Nitrophenylphosphate as a tool to characterize gill Na(+), K(+)-ATPase activity in hyperregulating Crustacea (2001), Comp. Biochem. Physiol. A, 130, 665-676.
[de Lima Santos 2003] de Lima Santos, H.; Ciancaglini, P. Kinetic characterization of Na,K-ATPase from rabbit outer renal medulla: properties of the (alpha beta)(2) dimer (2003), Comp. Biochem. Physiol. B, 135, 539-549.
[Streck 2002] Streck, E.L.; Zugno, A.I.; Tagliari, B.; Sarkis, J.J.; Wajner, M.; Wannmacher, C.M.; Wyse, A.T. On the mechanism of the inhibition of Na(+), K(+)-ATPase activity caused by homocysteine (2002), Int. J. Dev. Neurosci., 20, 77-81.
[Segall 2001] Segall, L.; Daly, S.E.; Blostein, R. Mechanistic basis for kinetic differences between the rat alpha 1, alpha 2, and alpha 3 isoforms of the Na,K-ATPase (2001), J. Biol. Chem., 276, 31535-31541.
[Horisberger 2004] Horisberger, J.D.; Kharoubi-Hess, S.; Guennoun, S.; Michielin, O. The Fourth Transmembrane Segment of the Na,K-ATPase a Subunit: A systematic mutagenesis study (2004), J. Biol. Chem., 279, 29542-29550.
[Almansa 2001] Almansa, E.; Sanchez, J.J.; Cozzi, S.; Casariego, M.; Cejas, J.; Diaz, M. Segmental heterogeneity in the biochemical properties of the Na+-K+-ATPase along the intestine of the gilthead seabream (Sparus aurata L.) (2001), J. Comp. Physiol. B, 171, 557-567.
[Kim Moon 2005] Kim Moon, Y.; Liang Guo, H.; Kim Ji, A.; Park Seong, H.; Hah Jong, S.; Suh Suk, H. Contribution of Na+-K+ pump and KIR currents to extracellular pH-dependent changes of contractility in rat superior mesenteric artery (2005), Am. J. Physiol., 289, H792-800.
[Petrushanko 2006] Petrushanko, I.; Bogdanov, N.; Bulygina, E.; Grenacher, B.; Leinsoo, T.; Boldyrev, A.; Gassmann, M.; Bogdanova, A. Na-K-ATPase in rat cerebellar granule cells is redox sensitive (2006), Am. J. Physiol. Regul. Integr. Comp. Physiol., 290, R916-925.
[Liang 2006] Liang, M.; Cai, T.; Tian, J.; Qu, W.; Xie, Z.J. Functional characterization of Src-interacting Na/K-ATPase using RNA interference assay (2006), J. Biol. Chem., 281, 19709-19719.
[Wang Xue 2005] Wang Xue, Q.; Yu Shan, P. Novel regulation of Na, K-ATPase by Src tyrosine kinases in cortical neurons (2005), J. Neurochem., 93, 1515-1523.
[Lee 2005] Lee, S.Y.; Lee, C.O. Inhibition of Na+-K+ pump and L-type Ca2+ channel by glibenclamide in guinea pig ventricular myocytes (2005), J. Pharmacol. Exp. Ther., 312, 61-68.
[Peluffo 2004b] Peluffo, R.D.; Hara, Y.; Berlin, J.R. Quaternary organic amines inhibit Na,K pump current in a voltage-dependent manner: direct evidence of an extracellular access channel in the Na,K-ATPase (2004), J. Gen. Physiol., 123, 249-263.
[Capendeguy 2005] Capendeguy, O.; Horisberger, J.D. The role of the third extracellular loop of the Na+,K+-ATPase alpha subunit in a luminal gating mechanism (2005), J. Physiol., 565, 207-218.
[William 2005] William, M.; Vien, J.; Hamilton, E.; Garcia, A.; Bundgaard, H.; Clarke Ronald, J.; Rasmussen Helge, H. The nitric oxide donor sodium nitroprusside stimulates the Na+-K+ pump in isolated rabbit cardiac myocytes (2005), J. Physiol., 565, 815-825.
[Periyasamy 2005] Periyasamy, S.M.; Liu, J.; Tanta, F.; Kabak, B.; Wakefield, B.; Malhotra, D.; Kennedy, D.J.; Nadoor, A.; Fedorova, O.V.; Gunning, W.; Xie, Z.; Bagrov, A.Y.; Shapiro, J.I. Salt loading induces redistribution of the plasmalemmal Na/K-ATPase in proximal tubule cells (2005), Kidney Int., 67, 1868-1877.
[Vinciguerra 2005] Vinciguerra, M.; Mordasini, D.; Vandewalle, A.; Feraille, E. Hormonal and nonhormonal mechanisms of regulation of the NA,K-pump in collecting duct principal cells (2005), Semin. Nephrol., 25, 312-321.
[Liu 2006] Liu, L.; Askari, A. Beta-subunit of cardiac Na+-K+-ATPase dictates the concentration of the functional enzyme in caveolae (2006), Am. J. Physiol. Cell Physiol., 291, C569-C578.
[Feldmann 2007] Feldmann, T.; Glukmann, V.; Medvenev, E.; Shpolansky, U.; Galili, D.; Lichtstein, D.; Rosen, H. Role of endosomal Na+-K+-ATPase and cardiac steroids in the regulation of endocytosis (2007), Am. J. Physiol. Cell Physiol., 293, C885-C896.
[Pocas 2006] Pocas, E.S.; Lopes, D.V.; da Silva, A.J.; Pimenta, P.H.; Leitao, F.B.; Netto, C.D.; Buarque, C.D.; Brito, F.V.; Costa, P.R.; Noel, F. Structure-activity relationship of wedelolactone analogues: structural requirements for inhibition of Na+, K+ -ATPase and binding to the central benzodiazepine receptor (2006), Bioorg. Med. Chem., 14, 7962-7966.
[Goncalves 2006] Goncalves, R.R.; Masui, D.C.; McNamara, J.C.; Mantelatto, F.L.; Garcon, D.P.; Furriel, R.P.; Leone, F.A. A kinetic study of the gill (Na+, K+)-ATPase, and its role in ammonia excretion in the intertidal hermit crab, Clibanarius vittatus (2006), Comp. Biochem. Physiol. A, 145A, 346-356.
[Garcon 2007] Garcon, D.P.; Masui, D.C.; Mantelatto, F.L.; McNamara, J.C.; Furriel, R.P.; Leone, F.A. K+ and NH+4 modulate gill (Na+,K+)-ATPase activity in the blue crab, Callinectes ornatus: Fine tuning of ammonia excretion (2007), Comp. Biochem. Physiol. A, 147A, 145-155.
[Krinulovic 2006] Krinulovic, K.S.; Vasic, V.M. Interaction of some Pd(II) complexes with Na+ /K+-ATPase: inhibition, kinetics, prevention and recovery (2006), J. Enzyme Inhib. Med. Chem., 21, 459-465.
[Liu 2007] Liu, L.; Gable, M.E.; Garlid, K.D.; Askari, A. Interactions of K+ATP channel blockers with Na+/K+-ATPase (2007), Mol. Cell. Biochem., 306, 231-237.
[Chen 2009] Chen, R.J.; Chung, T.Y.; Li, F.Y.; Lin, N.H.; Tzen, J.T. Effect of sugar positions in ginsenosides and their inhibitory potency on Na+/K+-ATPase activity (2009), Acta Pharmacol. Sin., 30, 61-69.
[Zavareh 2008] Zavareh, R.B.; Lau, K.S.; Hurren, R.; Datti, A.; Ashline, D.J.; Gronda, M.; Cheung, P.; Simpson, C.D.; Liu, W.; Wasylishen, A.R.; Boutros, P.C.; Shi, H.; Vengopal, A.; Jurisica, I.; Penn, L.Z.; Reinhold, V.N.; Ezzat, S.; Wrana, J.; Rose, D.R.; Schachter, H.; Dennis, J.W.; Schimmer, A.D. Inhibition of the sodium/potassium ATPase impairs N-glycan expression and function (2008), Cancer Res., 68, 6688-6697.
[Pereyra-Alfonso 2008] Pereyra-Alfonso, S.; Del Valle Armanino, M.; Vazquez, C.; Pena, C.; Rodriguez de Lores Arnaiz, G. High-affinity neurotensin receptor is involved in phosphoinositide turnover increase by inhibition of sodium pump in neonatal rat brain (2008), Neurochem. Res., 33, 2206-2213.
[Garcia 2009] Garcia, D.G.; Bianco, E.M.; Santos, M.D.; Pereira, R.C.; Faria, M.V.; Teixeira, V.L.; Burth, P. Inhibition of mammal Na(+)K(+)-ATPase by diterpenes extracted from the Brazilian brown alga Dictyota cervicornis (2009), Phytother. Res., 23, 943-947.
[Chen 2010] Chen, R.J.; Chung, T.Y.; Li, F.Y.; Yang, W.H.; Jinn, T.R.; Tzen, J.T. Steroid-like compounds in Chinese medicines promote blood circulation via inhibition of Na+/K+ -ATPase (2010), Acta Pharmacol. Sin., 31, 696-702.
[Benziane 2009] Benziane, B.; Bjoernholm, M.; Lantier, L.; Viollet, B.; Zierath, J.R.; Chibalin, A.V. AMP-activated protein kinase activator A-769662 is an inhibitor of the Na+-K+-ATPase (2009), Am. J. Physiol. Cell Physiol., 297, C1554-C1566.
[Ochiai 2009] Ochiai, H.; Takeda, K.; Soeda, S.; Tahara, Y.; Takenaka, H.; Abe, K.; Hayashi, Y.; Noguchi, S.; Inoue, M.; Schwarz, S.; Schwarz, W.; Kawamura, M. Epigallocatechin-3-gallate is an inhibitor of Na+, K+-ATPase by favoring the E1 conformation (2009), Biochem. Pharmacol., 78, 1069-1074.
[Takada 2009] Takada, Y.; Matsuo, K.; Ogura, H.; Bai, L.; Toki, A.; Wang, L.; Ando, M.; Kataoka, T. Odoroside A and ouabain inhibit Na+/K+-ATPase and prevent NF-kappaB-inducible protein expression by blocking Na+-dependent amino acid transport (2009), Biochem. Pharmacol., 78, 1157-1166.
[Ribeiro 2009] Ribeiro, C.A.; Leipnitz, G.; Amaral, A.U.; de Bortoli, G.; Seminotti, B.; Wajner, M. Creatine administration prevents Na+,K+-ATPase inhibition induced by intracerebroventricular administration of isovaleric acid in cerebral cortex of young rats (2009), Brain Res., 1262, 81-88.
[Lima 2009] Lima, F.D.; Oliveira, M.S.; Furian, A.F.; Souza, M.A.; Rambo, L.M.; Ribeiro, L.R.; Silva, L.F.; Retamoso, L.T.; Hoffmann, M.S.; Magni, D.V.; Pereira, L.; Fighera, M.R.; Mello, C.F.; Royes, L.F. Adaptation to oxidative challenge induced by chronic physical exercise prevents Na+,K+-ATPase activity inhibition after traumatic brain injury (2009), Brain Res., 1279, 147-155.
[Feng 2011] Feng, S.; Chen, W.; Cao, D.; Bian, J.; Gong, F.Y.; Cheng, W.; Cheng, S.; Xu, Q.; Hua, Z.C.; Yin, W. Involvement of Na+, K+-ATPase and its inhibitors in HuR-mediated cytokine mRNA stabilization in lung epithelial cells (2011), Cell. Mol. Life Sci., 68, 109-124.
[Zhang 2010] Zhang, Y.R.; Yuan, Z.Y. Dopamine-mediated inhibition of renal Na+/K+-ATPase in HK-2 cells is reduced by ouabain (2010), Clin. Exp. Pharmacol. Physiol., 37, 613-618.
[Liu 2009] Liu, Y.; Yang, J.; Ren, H.; He, D.; Pascua, A.; Armando, M.I.; Yang, C.; Zhou, L.; Felder, R.A.; Jose, P.A.; Zeng, C. Inhibitory effect of ETB receptor on Na+-K+ ATPase activity by extracellular Ca(2+) entry and Ca(2+) release from the endoplasmic reticulum in renal proximal tubule cells (2009), Hypertens. Res., 32, 846-852.
[Potter 2009] Potter, T.; Hauck, C.; Pocas, E.S.; Diedrichs, H.; Adam, C.; Reuter, H.; Wittwer, T.; Wahlers, T.; da Silva, A.J.; Costa, P.R.; Noel, F.; Mueller-Ehmsen, J. Inhibition of the alpha1beta1 isoform of the Na, K-ATPase by 8-methoxycoumestrol without positive inotropic effect in human myocardium - novel aspects of cardiac glycoside pharmacology (2009), J. Cardiovasc. Pharmacol., 54, 10-15.
[Piacente 2009] Piacente, S.; Masullo, M.; De Neve, N.; Dewelle, J.; Hamed, A.; Kiss, R.; Mijatovic, T. Cardenolides from Pergularia tomentosa display cytotoxic activity resulting from their potent inhibition of Na+/K+-ATPase (2009), J. Nat. Prod., 72, 1087-1091.
[Yang 2009] Yang, P.; Menter, D.G.; Cartwright, C.; Chan, D.; Dixon, S.; Suraokar, M.; Mendoza, G.; Llansa, N.; Newman, R.A. Oleandrin-mediated inhibition of human tumor cell proliferation: importance of Na,K-ATPase alpha subunits as drug targets (2009), Mol. Cancer Ther., 8, 2319-2328.
[Bruening 2009] Bruening, C.A.; Prigol, M.; Barancelli, D.A.; Nogueira, C.W.; Zeni, G. Disubstituted diaryl diselenides inhibit delta-ALA-D and Na+, K+-ATPase activities in rat brain homogenates in vitro (2009), Mol. Cell. Biochem., 332, 17-24.
[Botta 2010] Botta, P.; de Souza, F.M.; Sangrey, T.; De Schutter, E.; Valenzuela, C.F. Alcohol excites cerebellar Golgi cells by inhibiting the Na+/K+ ATPase (2010), Neuropsychopharmacology, 35, 1984-1996.
[Ogawa 2009] Ogawa, H.; Shinoda, T.; Cornelius, F.; Toyoshima, C. Crystal structure of the sodium-potassium pump (Na+,K+-ATPase) with bound potassium and ouabain (2009), Proc. Natl. Acad. Sci. USA, 106, 13742-13747.
[Homareda 2010] Homareda, H. Properties of silkworm Na+/K+-ATPase (2010), J. Biochem., 148, 623-630.
[Petrovic 2013] Petrovic, V.; Colovic, M.; Krstic, D.; Vujacic, A.; Petrovic, S.; Joksic, G.; Bugarcic, A.; Vasic, V. In vitro effects of some gold complexes on Na+/K+ ATPase activity and cell proliferation (2013), J. Inorg. Biochem., 124, 35-41.
[Franca 2013] Franca, J.L.; Pinto, M.R.; Lucena, M.N.; Garcon, D.P.; Valenti, W.C.; McNamara, J.C.; Leone, F.A. Subcellular localization and kinetic characterization of a gill (Na+, K+)-ATPase from the giant freshwater prawn Macrobrachium rosenbergii (2013), J. Membr. Biol., 246, 529-543.
[Leone 2015] Leone, F.A.; Lucena, M.N.; Rezende, L.A.; Garcon, D.P.; Pinto, M.R.; Mantelatto, F.L.; McNamara, J.C. A kinetic characterization of (Na+, K+)-ATPase activity in the gills of the pelagic seabob shrimp Xiphopenaeus kroyeri (Decapoda, Penaeidae) (2015), J. Membr. Biol., 248, 257-272.
[Berret 2013] Berret, E.; Nehme, B.; Henry, M.; Toth, K.; Drolet, G.; Mouginot, D. Regulation of central Na+ detection requires the cooperative action of the NaX channel and alpha1 isoform of Na+/K+-ATPase in the Na+-sensor neuronal population (2013), J. Neurosci., 33, 3067-3078.
[Laursen 2015] Laursen, M.; Gregersen, J.L.; Yatime, L.; Nissen, P.; Fedosova, N.U. Structures and characterization of digoxin- and bufalin-bound Na+,K+-ATPase compared with the ouabain-bound complex (2015), Proc. Natl. Acad. Sci. USA, 112, 1755-1760.
[Wu 2018] Wu, Q.; Chen, P.; Tu, G.; Li, M.; Pan, B.; Guo, Y.; Zhai, J.; Fu, H. Synthesis and evaluation of panaxatriol derivatives as Na+, K+-ATPase inhibitors (2018), Bioorg. Med. Chem. Lett., 28, 2885-2889 .
[Liang 2017] Liang, G.; Chung, T.; Guo, J.; Zhang, R.; Xü, W.; Tzen, J.; Jiang, R. Novel cinobufagin oxime ether derivatives as potential Na+/K+-ATPase inhibitors Synthesis, biological screening and molecular docking (2017), Chem. Res. Chin. Univ., 33, 378-383 .
[Fabri 2019] Fabri, L.M.; Lucena, M.N.; Garcon, D.P.; Moraes, C.M.; McNamara, J.C.; Leone, F.A. Kinetic characterization of the gill (Na+, K+)-ATPase in a hololimnetic population of the diadromous Amazon River shrimp Macrobrachium amazonicum (Decapoda, Palaemonidae) (2019), Comp. Biochem. Physiol. B, 227, 64-74 .
[Antunes 2017] Antunes, C.D.; Lucena, M.N.; Garcon, D.P.; Leone, F.A.; McNamara, J.C. Low salinity-induced alterations in epithelial ultrastructure, Na+/K+-ATPase immunolocalization and enzyme kinetic characteristics in the gills of the thinstripe hermit crab, Clibanarius vittatus (Anomura, Diogenidae) (2017), J. Exp. Zool. A, 327, 380-397 .
[Farias 2017] Farias, D.L.; Lucena, M.N.; Garcon, D.P.; Mantelatto, F.L.; McNamara, J.C.; Leone, F.A. A kinetic characterization of the gill (Na+, K+)-ATPase from the semi-terrestrial mangrove crab Cardisoma guanhumi Latreille, 1825 (Decapoda, Brachyura) (2017), J. Membr. Biol., 250, 517-534 .
[Lucena 2017] Lucena, M.N.; Garcon, D.P.; Fontes, C.F.; McNamara, J.C.; Leone, F.A. Polyamines regulate phosphorylation-dephosphorylation kinetics in a crustacean gill (Na+, K+)-ATPase (2017), Mol. Cell. Biochem., 429, 187-198 .
[Ramalho 2018] Ramalho, J.B.; Izaguirry, A.P.; Soares, M.B.; Spiazzi, C.C.; Pavin, N.F.; Affeldt, R.F.; Luedtke, D.S.; Pinton, S.; Santos, F.W.; Prigol, M. Selenofuranoside improves long-term memory deficits in rats after exposure to monosodium glutamate Involvement of Na+, K+-ATPase activity (2018), Physiol. Behav., 184, 27-33 .
[El Moussawi 2018] El Moussawi, L.; Chakkour, M.; Kreydiyyeh, S.I. Epinephrine modulates Na+/K+ ATPase activity in Caco-2 cells via Src, p38MAPK, ERK and PGE2 (2018), PLoS ONE, 13, e0193139 .